Pathway figure: 6-(Methylsulfonyl) hexyl isothiocyanate as potential chemopreventive agent: molecular and cellular profile in leukaemia cell lines
Paper: 6-(Methylsulfonyl) hexyl isothiocyanate as potential chemopreventive agent: molecular and cellular profile in leukaemia cell lines. Monia Lenzi, et al. Oncotarget. 2017 Dec 19;8(67):111697-111714. PMC5762353, F13

Caption: The 6-MITC induced apoptosis on transformed cells results statistically significant at 24 h and dose and time related. Moreover apoptosis is triggered by an extrinsic pathway increasing activated caspase-8 level (orange arrows). 6-MITC is able to limit tumour growth by slowing down the cell cycle of Jurkat cells after 24 h treatment and it blocks HL-60 cell cycle by modulating Cyclin D3 expression level after 48 and 72 h (red arrow). Finally, 6-MITC showed the ability to induce cytodifferentiation of promielocytic HL-60 cells into macrophage and granulocytic phenotypes after 72 h treatment (purple arrow).
